Bile Acids
Rostock disease maps (immune cells, liver, lysosome). Organism: Homo sapiens.

Steps:
1. cations => cations [hepatocyte] (transport; catalysed by SLC22A1 [hepatocyte])
2. cations [hepatocyte] => cations [bile caniculus] (transport; catalysed by ABCB1 [hepatocyte])
3. FGF19 activates FGFR4 [hepatocyte] (PMID 31984784)
4. FGFR4 [hepatocyte] activates MAPK1 [hepatocyte] (PMID 31984784)
5. MAPK1 [hepatocyte] inhibits CYP7A1 [hepatocyte] (PMID 31984784)
6. cholesterol [hepatocyte] => 7alpha-hydroxycholesterol [hepatocyte] (catalysed by CYP7A1 [hepatocyte]; PMID 31984784)
7. 7alpha-hydroxycholesterol [hepatocyte] => Cholic Acid (catalysed by CYP8B1 [hepatocyte]; PMID 31984784)
8. 7alpha-hydroxycholesterol [hepatocyte] => Chenodeoxycholic Acid (inhibited by CYP8B1 [hepatocyte]; PMID 31984784)
9. recycled bile acids (Secondary Bile Acids (Deoxycholic Acid:Lithocholic Acid) {Family}:Primary Bile Acids (Cholic Acid:Chenodeoxycholic Acid) {Family}) {Family} [hepatocyte] => recycled bile acids (Secondary Bile Acids (Deoxycholic Acid:Lithocholic Acid) {Family}:Primary Bile Acids (Cholic Acid:Chenodeoxycholic Acid) {Family}) {Family} (transport; catalysed by organic anion transporter (SLCO1B1:SLC22A7) {Family} [hepatocyte], ost alpha/beta complex (SLC51A:SLC51B) {Family} [hepatocyte], abcc transporter (ABCC3:ABCC4) {Family} [hepatocyte])
10. conjugated bile acids (Bile Acid Hydroxylates (Hyocholic Acid:Hyodeoxycholic Acid) {Family}:Bile Acid Glucuronides:Bile Acid Sulfates) {Family} [hepatocyte] => conjugated bile acids (Bile Acid Glucuronides:Bile Acid Sulfates:Bile Acid Hydroxylates (Hyocholic Acid:Hyodeoxycholic Acid) {Family}) {Family} (transport; catalysed by ost alpha/beta complex (SLC51A:SLC51B) {Family} [hepatocyte], abcc transporter (ABCC3:ABCC4) {Family} [hepatocyte]; PMID 25332983, 23756370, 2268288)
11. recycled bile acids (Secondary Bile Acids (Deoxycholic Acid:Lithocholic Acid) {Family}:Primary Bile Acids (Cholic Acid:Chenodeoxycholic Acid) {Family}) {Family} => recycled bile acids (Secondary Bile Acids (Deoxycholic Acid:Lithocholic Acid) {Family}:Primary Bile Acids (Cholic Acid:Chenodeoxycholic Acid) {Family}) {Family} [hepatocyte] (transport; catalysed by organic anion transporter (SLCO1B1:SLC22A7) {Family} [hepatocyte], bile acid co-transporter (EPHX1:SLC10A1) {Family} [hepatocyte]; PMID 23756370)
12. recycled bile acids (Secondary Bile Acids (Deoxycholic Acid:Lithocholic Acid) {Family}:Primary Bile Acids (Cholic Acid:Chenodeoxycholic Acid) {Family}) {Family} inhibits bile acid co-transporter (EPHX1:SLC10A1) {Family} [hepatocyte] (PMID 31984784)
13. recycled bile acids (Secondary Bile Acids (Deoxycholic Acid:Lithocholic Acid) {Family}:Primary Bile Acids (Cholic Acid:Chenodeoxycholic Acid) {Family}) {Family} inhibits organic anion transporter (SLCO1B1:SLC22A7) {Family} [hepatocyte] (PMID 31984784)
14. recycled bile acids (Secondary Bile Acids (Deoxycholic Acid:Lithocholic Acid) {Family}:Primary Bile Acids (Cholic Acid:Chenodeoxycholic Acid) {Family}) {Family} [hepatocyte] => Bile Acid Glucuronides (catalysed by UGT2B11 [hepatocyte]; PMID 23756370)
15. recycled bile acids (Secondary Bile Acids (Deoxycholic Acid:Lithocholic Acid) {Family}:Primary Bile Acids (Cholic Acid:Chenodeoxycholic Acid) {Family}) {Family} [hepatocyte] activates bile acid receptors (NR1H4:RXRA) {Family} [hepatocyte] (PMID 31984784)
16. bile acid receptors (NR1H4:RXRA) {Family} [hepatocyte] activates abcg5/8 complex (ABCG5:ABCG8) {Family} [hepatocyte] (PMID 31984784)
17. bile acid receptors (NR1H4:RXRA) {Family} [hepatocyte] activates ABCB11 (PMID 31984784)
18. bile acid receptors (NR1H4:RXRA) {Family} [hepatocyte] activates ABCB4 [hepatocyte] (PMID 31984784)
19. bile acid receptors (NR1H4:RXRA) {Family} [hepatocyte] triggers NR0B2 [hepatocyte] (PMID 31984784)
20. cholesterol [hepatocyte] => cholesterol [bile caniculus] (transport; catalysed by abcg5/8 complex (ABCG5:ABCG8) {Family} [hepatocyte])
21. phospholipids [hepatocyte] => phospholipids [bile caniculus] (transport; catalysed by ABCB4 [hepatocyte])
22. NR0B2 [hepatocyte] inhibits CYP8B1 [hepatocyte] (PMID 31984784)
23. glutathione [hepatocyte] => glutathione (transport; catalysed by organic anion transporter (SLCO1B1:SLC22A7) {Family} [hepatocyte], ABCC4)
24. 2na+ [hepatocyte] => 2na+ (transport; catalysed by ATP1B4 [hepatocyte])
25. k+ => k+ [hepatocyte] (transport; catalysed by ATP1B4 [hepatocyte])
26. k+ [hepatocyte] => k+ (transport; catalysed by KCNN2 [hepatocyte])
27. cholesterol esters [hepatocyte] => cholesterol [hepatocyte] (catalysed by NCEH1 [hepatocyte])
28. cholesterol [hepatocyte] => 25-hydroxycholesterol [hepatocyte] (catalysed by CH25H [hepatocyte]; PMID 31984784)
29. cholesterol [hepatocyte] => 27-hydroxycholesterol [hepatocyte] (catalysed by CYP27A1 [hepatocyte]; PMID 31984784)
30. 25-hydroxycholesterol [hepatocyte] => Chenodeoxycholic Acid (catalysed by CYP7B1 [hepatocyte]; PMID 31984784)
31. 27-hydroxycholesterol [hepatocyte] => Chenodeoxycholic Acid (catalysed by CYP7B1 [hepatocyte]; PMID 31984784)
32. acetyl-coa [hepatocyte] => cholesterol [hepatocyte] (catalysed by HMGCR [hepatocyte])
33. Lithocholic Acid => Bile Acid Sulfates (catalysed by SULT2A1 [hepatocyte]; PMID 7678732, 31984784, 2268288)
34. Lithocholic Acid => Hyodeoxycholic Acid (catalysed by CYP3A4 [hepatocyte]; PMID 25332983)
35. Primary Bile Acids (Cholic Acid:Chenodeoxycholic Acid) {Family} + coenzyme a [hepatocyte] => activated bile acids (Cholyl-CoA:Chenodeoxycholyl-CoA) {Family} [hepatocyte] (catalysed by SLC27A5 [hepatocyte]; PMID 10749848, 31984784)
36. activated bile acids (Cholyl-CoA:Chenodeoxycholyl-CoA) {Family} [hepatocyte] + conjugate aas (Glycine:Taurine) {Family} [hepatocyte] => bile acid amidates (Taurine-/Glycine-Chenodeoxycholic Acid:Taurine-/Glycine-Cholic Acid) {Family} [hepatocyte] (catalysed by BAAT [hepatocyte]; PMID 12810727, 31984784)
37. bile acid amidates (Taurine-/Glycine-Chenodeoxycholic Acid:Taurine-/Glycine-Cholic Acid) {Family} [hepatocyte] => bile acid amidates (Taurine-/Glycine-Cholic Acid:Taurine-/Glycine-Chenodeoxycholic Acid) {Family} [bile caniculus] (transport; catalysed by abc transporter (ABCB11:ABCC2) {Family} [hepatocyte]; PMID 31984784)
38. bile acid amidates (Taurine-/Glycine-Chenodeoxycholic Acid:Taurine-/Glycine-Cholic Acid) {Family} [hepatocyte] => bile acid secretion [bile caniculus] (catalysed by abc transporter (ABCB11:ABCC2) {Family} [hepatocyte])
39. Chenodeoxycholic Acid => Hyocholic Acid (catalysed by CYP3A4 [hepatocyte]; PMID 25332983)
40. primary bile acids (Cholic Acid:Chenodeoxycholic Acid) {Family} [hepatocyte] + coenzyme a [hepatocyte] => activated bile acids (Cholyl-CoA:Chenodeoxycholyl-CoA) {Family} [hepatocyte] (catalysed by CYP27A1 [hepatocyte]; PMID 31984784)
41. bile acid conjugation and detoxification [hepatocyte] activates UGT2B11 [hepatocyte]
42. bile acid conjugation and detoxification [hepatocyte] activates SULT2A1 [hepatocyte]
43. bile acid conjugation and detoxification [hepatocyte] activates SLC27A5 [hepatocyte]
44. bile acid conjugation and detoxification [hepatocyte] activates BAAT [hepatocyte]
45. bile acid conjugation and detoxification [hepatocyte] activates CYP3A4 [hepatocyte]
46. steroids [hepatocyte] => steroids [bile caniculus] (transport; catalysed by ABCG2 [hepatocyte])
47. cl- [bile caniculus] => cl- [hepatocyte] (transport; catalysed by SLC4A2 [hepatocyte])

Genes: EPHX1, SLCO1B1, SLC10A1, SLC22A7, ABCB11, ABCC2, NR1H4, RXRA, ABCG5, ABCG8, ABCC3, ABCC4, SLC51A, SLC51B, SLC22A1, KCNN2, ATP1B4, ABCG2, SLC4A2, ABCB1, ABCB4, NCEH1, HMGCR, CYP7A1, NR0B2, UGT2B11, SULT2A1, SLC27A5, BAAT, CYP3A4, CYP8B1, CYP27A1, CYP7B1, CH25H, FGFR4, MAPK1, FGF19

Small molecules and drugs: Bile Acid Glucuronides, Glycine, Taurine, Cholyl-CoA, Chenodeoxycholyl-CoA, Hyocholic Acid, Hyodeoxycholic Acid, Taurine-/Glycine-Chenodeoxycholic Acid, Taurine-/Glycine-Cholic Acid, Bile Acid Sulfates, Cholic Acid, Chenodeoxycholic Acid, Deoxycholic Acid, Lithocholic Acid, acetyl-coa, steroids, cations, glutathione, cholesterol, coenzyme a, cl-, k+, 2na+, phospholipids, hco3-, organic anions, 7alpha-hydroxycholesterol, 25-hydroxycholesterol, 27-hydroxycholesterol, cholesterol esters

Outcomes and processes: bile acid conjugation and detoxification, bile acid secretion